arabidopyrone biosynthesis (MetaCyc pathway; reactions matched in BKMS-react)

1. 4-coumaraldehyde + reduced [NADPH-hemoprotein reductase] + dioxygen = caffealdehyde + oxidized [NADPH-hemoprotein reductase] + H2O
   enzyme:  (EC 1.14.14)
   note: natural substrates, generic, protein
   ids: MetaCyc RXN-16806
2. caffealdehyde + dioxygen = (2E,4Z,5E)-2-hydroxy-7-oxo-(2-oxoethylidene)hepta-2,5-dienoate + H+
   enzyme:  (EC 1.13.11)
   note: natural substrates
   ids: MetaCyc RXN-16807
3. 2-hydroxy-4-[(1E)-3-oxoprop-1-en-1-yl]-2H-pyran-6-carboxylate + dioxygen = arabidopaldehyde + hydrogen peroxide
   enzyme:  (EC 1.1.3)
   note: natural substrates
   ids: MetaCyc RXN-16810
4. caffealdehyde + dioxygen = (2E,4Z,6E)-5-formyl-2-hydroxy-8-oxoocta-2,4,6-trienoate + H+
   enzyme:  (EC 1.13.11)
   note: natural substrates
   ids: MetaCyc RXN-16813
5. 2-hydroxy-3-[(1E)-3-oxoprop-1-en-1-yl]-2H-pyran-6-carboxylate + dioxygen = iso-arabidopaldehyde + hydrogen peroxide
   enzyme:  (EC 1.1.3)
   note: natural substrates
   ids: MetaCyc RXN-16815
6. (2E,4Z,5E)-2-hydroxy-7-oxo-(2-oxoethylidene)hepta-2,5-dienoate = 2-hydroxy-4-[(1E)-3-oxoprop-1-en-1-yl]-2H-pyran-6-carboxylate
   enzyme: no enzyme assigned
   note: natural substrates
   ids: MetaCyc RXN-16808
7. arabidopaldehyde + NADPH + H+ = arabidopyl alcohol + NADP+
   enzyme:  (EC 1.1.1)
   note: natural substrates
   ids: MetaCyc RXN-16811
8. arabidopaldehyde + NADH + H+ = arabidopyl alcohol + NAD+
   enzyme:  (EC 1.1.1)
   note: natural substrates
   ids: MetaCyc RXN-16811_WOP
9. arabidopaldehyde + NADP+ + H2O = arabidopate + NADPH + H+
   enzyme:  (EC 1.2.1)
   note: natural substrates
   ids: MetaCyc RXN-16812
10. arabidopaldehyde + NAD+ + H2O = arabidopate + NADH + H+
   enzyme:  (EC 1.2.1)
   note: natural substrates
   ids: MetaCyc RXN-16812_WOP
11. (2E,4Z,6E)-5-formyl-2-hydroxy-8-oxoocta-2,4,6-trienoate = 2-hydroxy-3-[(1E)-3-oxoprop-1-en-1-yl]-2H-pyran-6-carboxylate
   enzyme: no enzyme assigned
   note: natural substrates
   ids: MetaCyc RXN-16814
12. iso-arabidopaldehyde + NADPH + H+ = iso-arabidopyl alcohol + NADP+
   enzyme:  (EC 1.1.1)
   note: natural substrates
   ids: MetaCyc RXN-16816
13. iso-arabidopaldehyde + NADH + H+ = iso-arabidopyl alcohol + NAD+
   enzyme:  (EC 1.1.1)
   note: natural substrates
   ids: MetaCyc RXN-16816_WOP
14. iso-arabidopaldehyde + NADP+ + H2O = iso-arabidopate + NADPH + H+
   enzyme:  (EC 1.2.1)
   note: natural substrates
   ids: MetaCyc RXN-16817
15. iso-arabidopaldehyde + NAD+ + H2O = iso-arabidopate + NADH + H+
   enzyme:  (EC 1.2.1)
   note: natural substrates
   ids: MetaCyc RXN-16817_WOP
Gene names in square brackets are Swiss-Prot proteins with that EC number.